Regulon: GutR regulon
Organism: Bacillus amyloliquefaciens FZB42
Source: RegPrecise 3
Regulator type: Transcription factor
Regulation mode: activator
Size: 3 genes in 2 operons
Method: comparative genomics reconstruction; positions are relative to the first gene's start codon
Biological process: Sorbitol utilization
Effector: Sorbitol
Regulator family: GutR
Regulator locus tag: RBAM_006530
Regulog: GutR - Bacillales

Regulated operons:
- gutR. Site: ATAAAAGGACAGCCGCACTGTACTTTTTA at -89 (score 6.8). Genes: gutR (RBAM_006530): Transcriptional regulator of the sorbitol operon.
- gutB-gutA. Site: TAAAAAGTACAGTGCGGCTGTCCTTTTAT at -140 (score 6.8). Genes: gutB (RBAM_006540): Sorbitol dehydrogenase (EC 1.1.1.14); gutA (RBAM_006550): Glucitol/sorbitol-specific transport protein.
